SPARC: pathway-derived functional interactions
Reactome functional interaction network. Organism: Homo sapiens.

- SPARC is functionally linked, without direction, to [same complex, shared input] STAB1.